Miox, myo-inositol oxygenase (Rattus norvegicus)

Lipid-related gene in the LIPID MAPS Proteome Database (LMP012980). Gene ID 252899. UniProt Q9QXN4.

Synonyms: RSOR; Aldrl6;
Alternate names: inositol oxygenase; MI oxygenase; aldehyde reductase-like 6; kidney-specific protein 32; renal-specific oxidoreductase; renal-specific oxido-reductase; aldehyde reductase (aldose reductase) like 6;
Map Location: 7q34
EC Number: 1.13.99.1
Summary: may play a role in diabetic renal complications [RGD, Feb 2006]
Catalytic Activity: Myo-inositol + O(2) = D-glucuronate + H(2)O.
Cofactor: Name=Fe cation; Xref=ChEBI:CHEBI:24875; Evidence= ; Note=Binds 2 iron ions per subunit. ;
Pathway: Polyol metabolism; myo-inositol degradation into D- glucuronate; D-glucuronate from myo-inositol: step 1/1.
Similarity: Belongs to the myo-inositol oxygenase family
Subcellular Location: Cytoplasm .
Tissue Specificity: Kidney specific.
KEGG pathways: Ascorbate and aldarate metabolism; Inositol phosphate metabolism
GO function: aldo-keto reductase (NADP) activity (ISS); ferric iron binding (ISS); inositol oxygenase activity (ISS); NADP binding (IDA); oxidoreductase activity, acting on NAD(P)H (IEA); oxidoreductase activity, acting on single donors with incorporation of molecular oxygen (ISS)
GO process: inositol catabolic process (ISS)
GO component: cytoplasm (ISS); extracellular vesicular exosome (IEA); inclusion body (ISS)
Domains: Aldo/keto reductase, conserved site; Inositol_oxygenase